Relations of Homo sapiens TBC1D3K in Comparative Toxicogenomics Database, through Pathway Commons

TBC1D3K is affected by 2-palmitoylglycerol [PMID 37199045]; all-trans-retinoic acid [PMID 33167477]; bisphenol A [PMID 32387340].